Left side:
- 1-octadecanoyl-2-(9Z-octadecenoyl)-sn-glycero-3-phospho-(1'-sn-glycerol) [1-octadecanoyl-2-(9Z-octadecenoyl)-sn-glycero-3-phospho-(1'-sn-glycerol)(1−)]: CHEBI:72845; formula C42H80O10P, charge -1; SMILES CCCCCCCC/C=C\CCCCCCCC(=O)O[C@H](COC(=O)CCCCCCCCCCCCCCCCC)COP(=O)([O-])OC[C@@H](O)CO
- N-(acetyl)-sphing-4-enine [N-acetylsphingosine]: CHEBI:46979; formula C20H39NO3, charge 0; SMILES CCCCCCCCCCCCC/C=C/[C@@H](O)[C@H](CO)NC(C)=O
Right side:
- 1-octadecanoyl-sn-glycero-3-phospho-(1'-sn-glycerol) [1-octadecanoyl-sn-glycero-3-phospho-(1'-sn-glycerol)(1−)]: CHEBI:72827; formula C24H48O9P, charge -1; SMILES CCCCCCCCCCCCCCCCCC(=O)OC[C@@H](O)COP(=O)([O-])OC[C@@H](O)CO
- 1-(9Z-octadecenoyl)-N-(acetyl)-sphing-4-enine [1-O-oleoyl-N-acetylsphingosine]: CHEBI:76054; formula C38H71NO4, charge 0; SMILES CCCCCCCC/C=C\CCCCCCCC(=O)OC[C@H](NC(C)=O)[C@H](O)/C=C/CCCCCCCCCCCCC
Reaction SMILES (left to right): CCCCCCCC/C=C\CCCCCCCC(=O)O[C@H](COC(=O)CCCCCCCCCCCCCCCCC)COP(=O)([O-])OC[C@@H](O)CO.CCCCCCCCCCCCC/C=C/[C@@H](O)[C@H](CO)NC(C)=O>>CCCCCCCCCCCCCCCCCC(=O)OC[C@@H](O)COP(=O)([O-])OC[C@@H](O)CO.CCCCCCCC/C=C\CCCCCCCC(=O)OC[C@H](NC(C)=O)[C@H](O)/C=C/CCCCCCCCCCCCC
Status: approved, chemically balanced.

Enzymes curated in Swiss-Prot (5 proteins, 5 organisms):
- Homo sapiens (Human): PLA2G15, Lysosomal phospholipase A and acyltransferase (Q8NCC3; physiological direction left-to-right; experimental; PMID:29724779)
- Bos taurus (Bovine): PLA2G15, Lysosomal phospholipase A and acyltransferase (Q8WMP9; physiological direction left-to-right; by similarity)
- Canis lupus familiaris (Dog) (Canis familiaris): PLA2G15, Lysosomal phospholipase A and acyltransferase (Q6XPZ3; physiological direction left-to-right; by similarity)
- Mus musculus (Mouse): Pla2g15, Lysosomal phospholipase A and acyltransferase (Q8VEB4; physiological direction left-to-right; by similarity)
- Rattus norvegicus (Rat): Pla2g15, Lysosomal phospholipase A and acyltransferase (Q675A5; physiological direction left-to-right; by similarity)

Literature: PMID:29724779

These participants make up RHEA:57148: 1-octadecanoyl-2-(9Z-octadecenoyl)-sn-glycero-3-phospho-(1'-sn-glycerol) + N-(acetyl)-sphing-4-enine = 1-octadecanoyl-sn-glycero-3-phospho-(1'-sn-glycerol) + 1-(9Z-octadecenoyl)-N-(acetyl)-sphing-4-enine
Specific form of: a 1,2-diacyl-sn-glycero-3-phospho-(1'-sn-glycerol) + N-(acetyl)-sphing-4-enine = 1-O-acyl-N-(acetyl)-sphing-4-enine + 1-acyl-sn-glycero-3-phospho-(1'-sn-glycerol) (RHEA:78363)
